Pyridoxine 5'-phosphate biosynthesis in Mycobacterium sp. (strain KMS)

Class: Cofactor biosynthesis

Sub-pathway: pyridoxine 5'-phosphate from D-erythrose 4-phosphate
Step 3 of 5: Putative phosphoserine aminotransferase, gene serC (Mkms_4551), UniProt A1ULN4, EC 2.6.1.52
  O-phospho-L-serine + 2-oxoglutarate = 3-phosphooxypyruvate + L-glutamate [RHEA:14329]
  4-(phosphooxy)-L-threonine + 2-oxoglutarate = (R)-3-hydroxy-2-oxo-4-phosphooxybutanoate + L-glutamate [RHEA:16573]
  Cofactors: pyridoxal 5'-phosphate
  Location: Cytoplasm
  Evidence for the pathway: by sequence model
